Rnh1: innate immunity interactions
Curated in InnateDB. Organism: Mus musculus.

- Stat4 interacts with Rnh1 (transcriptional regulation; Rnh1 dna). chromatin immunoprecipitation array, CD4-positive helper T cell, PMID 19710469